Methapyrilene
Danio rerio, Comparative Toxicogenomics Database, MeSH D008701

Methapyrilene results in decreased expression of mRNA:
- tfa (PMID 26946349)
